MNXR164623: reaction in the MetaNetX namespace

Reaction: acetoacetyl-CoA + [Protein]-L-cysteine = acetyl-CoA + S-acetyl-L-cysteine residue
Not balanced or not checked.

The same reaction in each source database:
- MetaCyc RXN-20155: a [protein] S-acetyl-L-cysteine + acetyl-CoA <=> acetoacetyl-CoA + a [protein]-L-cysteine
